Organism: Arabidopsis thaliana
Source: AraCyc PMN 17

Reaction steps:
1. (2E,6E)-farnesyl pyrophosphate + isopentenyl pyrophosphate => geranylgeranyl pyrophosphate + pyrophosphate (EC 2.5.1.29)
   enzyme: geranylgeranyl diphosphate synthase, encoded by SPS1 (AT1G78510); located in endoplasmic reticulum; evidence: PMID 12437513, 15653808, 15784989. Note: The Arabidopsis thaliana SPS1 gene was shown to encode a protein with polyprenyl diphosphate synthase activity [PMID 12437513, 15653808]. This was assessed both by phenotypical complementation of the Schizosaccharomyces pombe mutant strain Δdps1 and Δdls1 [PMID 15653808] (note that the recombinant protein was a 45-aminoacid mitochondrial targeting signal from Ppt1, which is known to be located in the mitochondria) and the purification and assay of a recombinant form of the protein [PMID 12437513]. In the latter experiment, it was shown that the enzyme can use FPP or GGPP as substrate and catalyzes the formation of a variety of polyprenyl diphosphate products ranging from C25 (geranylgeranyl pyrophosphate) to C45 (all-trans-nonaprenyl diphosphate) (SPP) but the majority is released as SPP especially when GGPP is used as the substrate [PMID 12437513]. Further enzyme characterization demonstrated that GGPP is preferred as a substrate over FPP [PMID 12437513]. Arabidopsis thaliana possesses two isozymes that catalyze the same reaction. SPS2 supplies the precursor of the plastoquinone side-chain, while SPS1 contributes to the biosynthesis of the ubiquinone side-chain [PMID 15784989].
   enzyme: geranylgeranyl pyrophosphate synthase, encoded by GGPS2 (AT2G23800); evidence: PMID 10759500, 9150607. Note: The Arabidopsis thaliana gene GGPS2 when expressed in recombinant E.coli was shown to encode for a protein catalyzing the condensation of farnesyl pyrophosphate (FPP) and isopentenyl pyrophosphate (IPP) to produce geranylgeranyl diphosphate (GGPP) [PMID 9150607]. In the same study, Arabidopsis GGPS2 was expressed in a strain of E.coli containing all the metabolic E. uredovora genes required for the biosynthesis of carotenoids from GGPP. This systems uses a visible screen (yellow color) to determine the expression of a protein with geranylgeranyl pyrophosphate synthase activity such as AtGGPS2 [PMID 9150607]. In planta, the protein was shown to be localized in the endoplasmic reticulum of epidermal cells and leaf guard cells, most likely in its membrane [PMID 10759500].
   enzyme: geranylgeranyl diphosphate synthase, encoded by AT1G36623, AT4G38460, AT3G14510, AT3G14530
   enzyme: geranylgeranyl diphosphate synthase, encoded by SPS2 (AT1G17050); located in chloroplast; evidence: PMID 15653808, 12437513, 15784989. Note: The Arabidopsis thaliana SPS2 gene was shown to encode a protein with polyprenyl diphosphate synthase activity [PMID 15653808]. This was assessed by phenotypical complementation of the Schizosaccharomyces pombe mutant strains Δdps1 and Δdls1 [PMID 15653808] (note that the recombinant protein was a 45-aminoacid mitochondrial targeting signal from Ppt1, which is known to be located in the mitochondria) and the purification and assay of a recombinant form of the protein [PMID 12437513]. Arabidopsis thaliana possesses two isozymes that catalyze the same reaction. SPS2 supplies the precursor of the plastoquinone side-chain, while SPS1 contributes to the biosynthesis of the ubiquinone side-chain [PMID 15784989]. Characterization of the enzyme in vitro shows that SPS2 can use FPP or GGPP as substrates and catalyzes the formation of a variety of polyprenyl diphosphate products ranging from C25 (geranylgeranyl pyrophosphate) to C45 (all-trans-nonaprenyl diphosphate) (SPP) but the majority is released as SPP [PMID 15784989], especially when GGPP is used as the substrate. GGPP is the preferred substrate over FPP for SPS2 [PMID 15784989] and SPS1[PMID 12437513]
   enzyme: geranylgeranyl pyrophosphate synthase, encoded by GGPS6 (AT1G49530); evidence: PMID 9349257, 10759500. Note: The Arabidopsis thaliana gene GGPS6 when expressed in recombinant E.coli was shown to encode for a protein catalyzing the condensation of farnesyl pyrophosphate (FPP) and isopentenyl pyrophosphate (IPP) to produce geranylgeranyl diphosphate (GGPP) [PMID 9349257]. In the same study, Arabidopsis GGPS6 was expressed in a strain of E.coli containing all the metabolic E. uredovora genes required for the biosynthesis of carotenoids from GGPP. This systems uses a visible screen (yellow color) to determine the expression of a protein with geranylgeranyl pyrophosphate synthase activity such as AtGGPS6 [PMID 9349257]. In planta, the protein was shown to be localized in the mitochondria of hypocotyl epidermal cells [PMID 10759500].
   enzyme: geranylgeranyl pyrophosphate synthase, encoded by GGPS3 (AT3G14550); evidence: PMID 10759500. Note: The Arabidopsis thaliana gene GGPS3 when expressed in recombinant E.coli was shown to encode for a protein catalyzing the condensation of farnesyl pyrophosphate (FPP) and isopentenyl pyrophosphate (IPP) to produce geranylgeranyl diphosphate (GGPP) [PMID 10759500]. In planta, this geranylgeranyl pyrophosphate synthase was shown to be translocated into pea chloroplasts; a result that was confirmed by the detection of the GFP-fused protein in the chloroplasts of epidermal cells and leaf guard cells, and in the etioplasts of roots [PMID 10759500].
   enzyme: farnesyltranstransferase, encoded by AT3G20160, AT3G32040, AT2G18620, AT3G29430
   enzyme: farnesyltranstransferase, encoded by FTA (AT3G59380); evidence: PMID 11500541, 15469499
   enzyme: geranylgeranyl pyrophosphate synthase, encoded by GGPS1 (AT4G36810); evidence: PMID 10759500, 8016276. Note: The Arabidopsis thaliana gene GGPS1 when expressed in recombinant E.coli was shown to encode for a protein catalyzing the condensation of farnesyl pyrophosphate (FPP) and isopentenyl pyrophosphate (IPP) to produce geranylgeranyl diphosphate (GGPP) [PMID 10759500]. In planta, the protein was shown to be localized in the chloroplasts of epidermal cells and leaf guard cells, and in the etioplasts of roots [PMID 10759500].
   enzyme: geranylgeranyl pyrophosphate synthase, encoded by GGPS4 (AT2G18640); evidence: PMID 10759500. Note: The Arabidopsis thaliana gene GGPS4 when expressed in recombinant E.coli was shown to encode for a protein catalyzing the condensation of farnesyl pyrophosphate (FPP) and isopentenyl pyrophosphate (IPP) to produce geranylgeranyl diphosphate (GGPP) [PMID 10759500]. In planta, this geranylgeranyl pyrophosphate synthase was shown to be localized in the endoplasmic reticulum of epidermal cells and leaf guard cells, most likely in its membrane [PMID 10759500].

Genes (16): SPS1, GGPS2, AT1G36623, GGR, AT3G14510, SPS2, GGPS6, GGPS3, AT3G20160, FTA, AT3G32040, AT2G18620, GGPS1, AT3G29430, AT3G14530, GGPS4

Pathway name: geranylgeranyl pyrophosphate biosynthesis

Identifier: PWY-5120
Pathway class: Geranylgeranyl Diphosphate Biosynthesis
Part of: superpathway of geranylgeranyl pyrophosphate biosynthesis II (via MEP); superpathway of geranylgeranylpyrophosphate biosynthesis I (via mevalonate)
Linked pathways: (2E,6E)-farnesyl pyrophosphate -> trans, trans-farnesyl pyrophosphate biosynthesis
References: PMID 10759500, 12427975

Summary:
Supporting evidence for this pathway in Arabidopsis thaliana col: This pathway is on the list of Common Viridiplantae Pathways (CVP) generated for the COMET project, which includes pathways that are thought to be present in all or most Viridiplantae species including algae. All UPP pathways are automatically imported into databases regardless of Pathologic predictions. Summary from MetaCyc: All-trans-geranylgeranyl diphosphate (also known as geranylgeranyl pyrophosphate, or GGPP) is a crucial compound involved in the biosynthesis of a variety of terpenes and terpenoids, including central compounds such as ubiquinones and menaquinones. In plants, geranylgeranyl pyrophosphate is an intermediate in the biosynthesis of essentail compounds such as chlorophylls, carotenoids, tocopherols, plastoquinones, and gibberellins [PMID 12427975], as well as a variety of secondary metabolites. In addition, GGPP is also used in posttranslational modifications of proteins (geranylgeranylation) which is important for membrane adhesion as well as the function of some proteins [PMID 11500541, 16183844]. GGPP is synthesized from (2E,6E)-farnesyl pyrophosphate either by dedicated enzymes, such as the farnesyltranstransferase of Saccharomyces cerevisiae, or by the action of polyprenyl transferases such as the solanesyl diphosphate synthase from Rhodobacter capsulatus or octaprenyl diphosphate synthase from Escherichia coli. It should be noted that the building blocks for (2E,6E)-farnesyl pyrophosphate are synthesized in different organisms by different pathways. While most eukaryotes and some bacteria use the mevalonate pathway I (eukaryotes and bacteria), most bacteria, as well as green algae utilize the methylerythritol phosphate pathway I (as described in the two superpathways superpathway of geranylgeranylpyrophosphate biosynthesis I (via mevalonate) and superpathway of geranylgeranyl pyrophosphate biosynthesis II (via MEP)). In plants, GGPP is synthesized using both routes - in the cytosol using the mevalonate pathway I (eukaryotes and bacteria), and in the plastids using the methylerythritol phosphate pathway I.
